MNXR116390: RXN-10468.c

Reaction: iodide + [Thyroglobulin]-L-tyrosine + H2O2 = 3-iodo-L-tyrosine residue + 2 H2O
Not balanced or not checked.
Compounds:
- iodide (MNXM1371248; chebi:16382), I, charge -1, SMILES [I-]
- [Thyroglobulin]-L-tyrosine (MNXM22083; keggC:C16733), C10H10N2O3*2, charge 0, SMILES [*]NC(=O)[C@H](CC1=CC=C(O)C=C1)NC([*])=O
- H2O2 (MNXM732620; chebi:16240), H2O2, charge 0, SMILES [H]OO[H]
- 3-iodo-L-tyrosine residue (MNXM9156; chebi:90870), C9H8INO2*2, charge 0, SMILES [*]N[C@@H](CC1=CC=C(O)C(I)=C1)C([*])=O
- H2O (WATER; mnx:WATER), H2O, charge 0, SMILES [H]O[H]
EC numbers: 1.11.1.8 (iodide peroxidase)

The same reaction in each source database:
- MetaCyc RXN-10468: a [thyroglobulin]-L-tyrosine + iodide + hydrogen peroxide + H+ => a [thyroglobulin]-3-iodotyrosine + 2 H2O
- ModelSEED rxn20940 (RXN-10468.c): H2O2 + H+ + I- + Thyroglobulin-L-tyrosines = 2 H2O + Thyroglobulin-3-iodotyrosines
- ModelSEED rxn20941 (RXN-10468.v): H2O2 + H+ + I- + Thyroglobulin-L-tyrosines = 2 H2O + Thyroglobulin-3-iodotyrosines
